A drug

Properties
Formula: C13H10N2O4
Exact mass: 258.0641
Mol weight: 258.23

Efficacy
Antibiotic, Antineoplastic

Diseases
Multiple myeloma
Erythema nodosum leprosum

Targets
TNF (TNFA, TNFSF2)

Pathways of the targets
Cytokine-cytokine receptor interaction (hsa04060)
NF-kappa B signaling pathway (hsa04064)
Hematopoietic cell lineage (hsa04640)
TNF signaling pathway (hsa04668)

Class
Antineoplastic
DG03350  Thalidomide derivative

Name of this drug: Thalidomide (JAN/USP/INN)
KEGG drug D00754
Also called: Thalomid (TN); Thaled (TN)

Classification
Anatomical Therapeutic Chemical (ATC) classification > L ANTINEOPLASTIC AND IMMUNOMODULATING AGENTS > L04 IMMUNOSUPPRESSANTS > L04A IMMUNOSUPPRESSANTS > L04AX Other immunosuppressants > L04AX02 Thalidomide
USP drug classification > Antineoplastics > Immunomodulatory Agents > Imides > Thalidomide
Therapeutic category of drugs in Japan > 1  Agents affecting nervous system and sensory organs > 12  Agents affecting peripheral nervous system > 129  Miscellaneous > 1290  Miscellaneous
Therapeutic category of drugs in Japan > 4  Agents affecting cellular function > 42  Antineoplastics > 429  Miscellaneous > 4291  Other Antitumors
Therapeutic category of drugs in Japan > 6  Agents against pathologic organisms and parasites > 62  Chemotherapeutics > 623  Leprostatics > 6239  Others
Drug groups > Antineoplastic > DG03350  Thalidomide derivative
Target-based classification of drugs > Cytokines and receptors > Cytokines > Tumor necrosis factors > TNF (TNFA, TNFSF2)
New drug approvals in Europe [br08329.html] > European public assessment reports (EPAR) authorised medicine
New drug approvals in Japan [br08318.html] > Drugs with new active ingredients

Comment
Same as: C07910
Therapeutic category: 1290 4291 6239
ATC code: L04AX02
Product: D00754<JP/US>

Cross-references
CAS: 50-35-1
PubChem: 7847819
LigandBox: D00754
NIKKAJI: J4.101G
